N(6)-(3-O-phospho-D-psicosyl)-L-lysyl-[protein] + H2O = 3-deoxyglucosone + L-lysyl-[protein] + phosphate
Rhea reaction RHEA:19077

Participants:
- N(6)-(3-O-phospho-D-psicosyl)-L-lysyl-[protein]: GENERIC:15797; reactive part N(6)-(3-O-phospho-D-psicosyl)-L-lysine residue (CHEBI:144622)
- H2O [water]: CHEBI:15377; formula H2O, charge 0; SMILES O
- 3-deoxyglucosone: CHEBI:60777; formula C6H10O5, charge 0; SMILES O=CC(=O)C[C@H](O)[C@H](O)CO
- L-lysyl-[protein]: GENERIC:9752; reactive part L-lysine residue (CHEBI:29969)
- phosphate [hydrogenphosphate]: CHEBI:43474; formula HO4P, charge -2; SMILES O=P([O-])([O-])O
Reaction SMILES (left to right): *N[C@@H](CCCC[NH2+]CC(=O)[C@H](OP(=O)([O-])[O-])[C@H](O)[C@H](O)CO)C(*)=O.[H]O[H]>>[H]C(=O)C(=O)C[C@H](O)[C@H](O)CO.*N[C@@H](CCCC[NH3+])C(*)=O.O=P([O-])([O-])O
Status: approved, chemically balanced.
Comment: This reaction can occur spontaneously

Literature: PMID:14633848, PMID:15137908
